Peptidoglycan biosynthesis in Polynucleobacter necessarius subsp. necessarius (strain STIR1)

Class: Cell wall biogenesis

Member: D-alanine--D-alanine ligase, gene ddl (Pnec_0183), UniProt B1XT11, EC 6.3.2.4
  2 D-alanine + ATP = D-alanyl-D-alanine + ADP + phosphate + H(+) [RHEA:11224]
  Cofactors: Mg(2+), Mn(2+)
  Location: Cytoplasm
  Evidence for the pathway: by sequence model
Member: Probable peptidoglycan glycosyltransferase FtsW, gene ftsW (Pnec_0180), UniProt B1XT08, EC 2.4.99.28
  [GlcNAc-(1->4)-Mur2Ac(oyl-L-Ala-gamma-D-Glu-L-Lys-D-Ala-D-Ala)](n)-di-trans,octa-cis-undecaprenyl diphosphate + beta-D-GlcNAc-(1->4)-Mur2Ac(oyl-L-Ala-gamma-D-Glu-L-Lys-D-Ala-D-Ala)-di-trans,octa-cis-undecaprenyl diphosphate = [GlcNAc-(1->4)-Mur2Ac(oyl-L-Ala-gamma-D-Glu-L-Lys-D-Ala-D-Ala)](n+1)-di-trans,octa-cis-undecaprenyl diphosphate + di-trans,octa-cis-undecaprenyl diphosphate + H(+) [RHEA:23708]
  Location: Cell inner membrane; Multi-pass membrane protein
  Evidence for the pathway: by sequence model
Member: Phospho-N-acetylmuramoyl-pentapeptide-transferase, gene mraY (Pnec_0178), UniProt B1XT06, EC 2.7.8.13
  UDP-N-acetyl-alpha-D-muramoyl-L-alanyl-gamma-D-glutamyl-meso-2,6-diaminopimeloyl-D-alanyl-D-alanine + di-trans,octa-cis-undecaprenyl phosphate = di-trans,octa-cis-undecaprenyl diphospho-N-acetyl-alpha-D-muramoyl-L-alanyl-D-glutamyl-meso-2,6-diaminopimeloyl-D-alanyl-D-alanine + UMP [RHEA:28386]
  Cofactors: Mg(2+)
  Location: Cell inner membrane; Multi-pass membrane protein
  Function: Catalyzes the initial step of the lipid cycle reactions in the biosynthesis of the cell wall peptidoglycan: transfers peptidoglycan precursor phospho-MurNAc-pentapeptide from UDP-MurNAc-pentapeptide onto the lipid carrier undecaprenyl phosphate, yielding undecaprenyl-pyrophosphoryl-MurNAc-pentapeptide, known as lipid I.
  Evidence for the pathway: by sequence model
Member: UDP-N-acetylglucosamine 1-carboxyvinyltransferase, gene murA (Pnec_0104), UniProt B1XSU7, EC 2.5.1.7
  phosphoenolpyruvate + UDP-N-acetyl-alpha-D-glucosamine = UDP-N-acetyl-3-O-(1-carboxyvinyl)-alpha-D-glucosamine + phosphate [RHEA:18681]
  Location: Cytoplasm
  Evidence for the pathway: by sequence model
Member: UDP-N-acetylmuramate--L-alanine ligase, gene murC (Pnec_0182), UniProt B1XT10, EC 6.3.2.8
  UDP-N-acetyl-alpha-D-muramate + L-alanine + ATP = UDP-N-acetyl-alpha-D-muramoyl-L-alanine + ADP + phosphate + H(+) [RHEA:23372]
  Location: Cytoplasm
  Evidence for the pathway: by sequence model
